HSPA8-IGSF8 pair involved in dendritic cell migration (Human)
Organism: Homo sapiens
Type: Gene Ontology causal activity model

Activities in causal order:
1. receptor ligand activity, enabled by HSPA8 [direct assay: PMID 17785435]
   input: IGSF8 [PMID 17785435]
   occurs in: extracellular region [PMID 16502470]
   part of: positive regulation of cell migration [PMID 17785435]
   directly positively regulates (+) step 2 (IGSF8 signaling receptor activity) [direct assay: PMID 17785435]

2. signaling receptor activity, enabled by IGSF8 [direct assay: PMID 17785435]
   occurs in: plasma membrane (part of dendritic cell) [PMID 17785435]
   part of: positive regulation of cell migration [PMID 17785435]

Gene products: HSPA8, IGSF8